FEX1 (SGD:S000005917)
Organism: Saccharomyces cerevisiae S288C
Type: Gene Ontology causal activity model

Annotated activities:
- FEX1 has fluoride transmembrane transporter activity [genetic interaction: PMID 24173035]
- FEX1 acts in fluoride transmembrane transport [genetic interaction: PMID 24173035]
Other statements:
- FEX1 (located in cell periphery) [high throughput direct assay: PMID 26928762]
- FEX1 (located in plasma membrane) [direct assay: PMID 26055717]